Drug: Scutellaria root (JP19)
KEGG drug D06688
Also called: Powdered scutellaria root (JP19)

[Properties]
- Source: Scutellaria baicalensis
- Component: Wogonin, Baicalin, Oroxylin, 5,7,4'-Trihydroxy-8-methoxyflavone, 5,7,2',6-Tetrahydroxyflavone, Oroxylin A glucuronide, Koganebananin, Skullcapflavone I, II, Sitosterol, Campesterol, Stigmasterol, 5,8,-Dihydroxy-6,7-dimethoxyflavone

[Efficacy]
- Diuretic, Laxative

[Classification]
- Therapeutic category of drugs in Japan > 5  Crude drugs and Chinese medicine formulations > 51  Crude drugs > 510  Crude drugs > 5100  Crude drugs
- Classification of Japanese OTC drugs > Agents for digestive organs > 11 Stomachics
- Classification of Japanese OTC drugs > Agents for digestive organs > 14 Two or more combinations from antacids, stomachics, digestives, and intestinal regulators
- Risk category of Japanese OTC drugs > Second-class OTC drugs > Crude drugs > Scutellaria root
- Risk category of Japanese OTC drugs > Third-class OTC drugs > Crude drugs > Scutellaria root
- Traditional Chinese Medicine in Japan > Crude drugs > Drugs for clearing heat > Drugs for clearing heat
- Traditional Chinese Medicine in Japan > Crude drugs > Stomachic and antidiarrheal drugs > Stomachic and antidiarrheal drugs
- Crude drugs > Dicot plants: asterids > Lamiaceae (mint family)
- Drugs listed in the Japanese Pharmacopoeia > Crude drugs

[Comment]
- Lamiaceae (mint family) Scutellaria root
- Major component: Baicalin
- Therapeutic category: 5100
- Product: D06688<JP>

[Cross-references]
- PubChem: 47208339
